# BAS1, cytochrome P450 734A1 (Arabidopsis thaliana)

Lipid-related gene in the LIPID MAPS Proteome Database (LMP010075). Gene ID 817212. UniProt O48786.

Synonyms: CYP72B1; CYP734A1; F18A8.8; F18A8_8; PHYB ACTIVATION TAGGED SUPPRESSOR 1
Alternate names: cytochrome P450 734A1
EC Number: 1.14.-.-
Summary: Encodes a member of the cytochrome p450 family that serves as a control point between multiple photoreceptor systems and brassinosteroid signal transduction. Involved in brassinolide metabolism. Mediates response to a variety of light signals including hypocotyl elongation and cotyledon expansion.
Cofactor: Name=heme; Xref=ChEBI:CHEBI:30413; Evidence={ECO:0000250};
Disruption Phenotype: No visible phenotype under normal growth condition, but reduced responsiveness of hypocotyls to light and increased responsiveness to brassinolide. Strong reduction of C-26 hydroxylase activity. {ECO:0000269 PubMed:14605216, ECO:0000269 PubMed:15773851}.
Function: Cytochrome P450 involved in brassinosteroids (BRs) inactivation and regulation of BRs homeostasis. Inactivates the BRs castasterone and brassinolide through carbon 26 hydroxylation. Acts in association with CYP72C1 to inactivate BRs and modulate photomorphogenesis. {ECO:0000269 PubMed:10611382, ECO:0000269 PubMed:14605216, ECO:0000269 PubMed:15773851, ECO:0000269 PubMed:20396969, ECO:0000269 PubMed:20669042}.
Induction: By brassinolide, auxin and dark treatment. {ECO:0000269 PubMed:14605216, ECO:0000269 PubMed:20396969}.
Similarity: Belongs to the cytochrome P450 family. {ECO:0000305}.
Subcellular Location: Membrane {ECO:0000305}; Single-pass membrane protein {ECO:0000305}.
KEGG pathways: Brassinosteroid biosynthesis
Reactome pathways: Aflatoxin activation and detoxification; Eicosanoids; Miscellaneous substrates
GO function: heme binding (IEA); iron ion binding (IEA); oxidoreductase activity, acting on paired donors, with incorporation or reduction of molecular oxygen (IEA); steroid hydroxylase activity (IMP)
GO process: brassinosteroid homeostasis (IEP); brassinosteroid metabolic process (IDA); regulation of growth (IEA); response to brassinosteroid (IEP); response to light stimulus (IGI)
GO component: integral component of membrane (IEA)
Domains: Cytochrome P450; Cytochrome P450, E-class, group I; Cytochrome P450, conserved site